gamma-Aminobutyric Acid (part 1 of 2)
Homo sapiens, Comparative Toxicogenomics Database, MeSH D005680

Gamma-Aminobutyric Acid results in increased activity of protein:
- GABBR1 (PMID 10683198)
- GABRG2 (PMID 10797553)
- GABRR1 (PMID 24078264)

Gamma-Aminobutyric Acid results in increased activity of protein mutant form:
- GABRR1 (PMID 24078264)

Interactions in context:
- [Vigabatrin results in decreased activity of ABAT protein] which results in increased abundance of gamma-Aminobutyric Acid (PMID 12748807)
- gamma-Aminobutyric Acid inhibits the reaction [Ethanol results in decreased activity of CAT protein] (PMID 28456544)
- gamma-Aminobutyric Acid binds to and results in increased activity of [CHRNA5 protein co-treated with CHRNB1 protein] (PMID 8388298)
- ESR1 protein promotes the reaction [Estradiol inhibits the reaction [Potassium results in increased secretion of gamma-Aminobutyric Acid]] (PMID 19211896)
- 2,6-di-tert-butyl-4-(3-hydroxy-2,2-dimethylpropyl)phenol promotes the reaction [gamma-Aminobutyric Acid binds to and results in increased activity of [GABBR1 protein binds to GABBR2 protein]] (PMID 15627515)
- Calcium promotes the reaction [CGP 55845A inhibits the reaction [gamma-Aminobutyric Acid binds to and results in increased activity of [GABBR1 protein binds to GABBR2 protein]]] (PMID 15627515)
- Calcium promotes the reaction [gamma-Aminobutyric Acid binds to and results in increased activity of [GABBR1 protein binds to GABBR2 protein]] (PMID 15627515)
- CGP 55845A inhibits the reaction [gamma-Aminobutyric Acid binds to and results in increased activity of [GABBR1 protein binds to GABBR2 protein]] (PMID 15627515)
- Chloral Hydrate inhibits the reaction [gamma-Aminobutyric Acid results in increased activity of GABBR1 protein] (PMID 10683198)
- Chloralose promotes the reaction [gamma-Aminobutyric Acid results in increased activity of GABBR1 protein] (PMID 10683198)
- Chlorobutanol inhibits the reaction [gamma-Aminobutyric Acid results in increased activity of GABBR1 protein] (PMID 10683198)
- Egtazic Acid inhibits the reaction [2,6-di-tert-butyl-4-(3-hydroxy-2,2-dimethylpropyl)phenol promotes the reaction [gamma-Aminobutyric Acid binds to and results in increased activity of [GABBR1 protein binds to GABBR2 protein]]] (PMID 15627515)
- Enflurane inhibits the reaction [gamma-Aminobutyric Acid results in increased activity of GABBR1 protein] (PMID 10683198)
- Ether inhibits the reaction [gamma-Aminobutyric Acid results in increased activity of GABBR1 protein] (PMID 10683198)
- Fendiline inhibits the reaction [2,6-di-tert-butyl-4-(3-hydroxy-2,2-dimethylpropyl)phenol promotes the reaction [gamma-Aminobutyric Acid binds to and results in increased activity of [GABBR1 protein binds to GABBR2 protein]]] (PMID 15627515)
- gamma-Aminobutyric Acid binds to and results in increased activity of [GABBR1 protein binds to GABBR2 protein] (PMID 15627515)
- gamma-Aminobutyric Acid results in increased activity of [GABBR1 protein alternative form binds to GABBR2 protein] (PMID 11125035)
- Isoflurane inhibits the reaction [gamma-Aminobutyric Acid results in increased activity of GABBR1 protein] (PMID 10683198)
- Methoxyflurane inhibits the reaction [gamma-Aminobutyric Acid results in increased activity of GABBR1 protein] (PMID 10683198)
- Sevoflurane inhibits the reaction [gamma-Aminobutyric Acid results in increased activity of GABBR1 protein] (PMID 10683198)
- tert-Butyl Alcohol inhibits the reaction [gamma-Aminobutyric Acid results in increased activity of GABBR1 protein] (PMID 10683198)
- tribromoethanol promotes the reaction [gamma-Aminobutyric Acid results in increased activity of GABBR1 protein] (PMID 10683198)
- Trichloroethylene promotes the reaction [gamma-Aminobutyric Acid results in increased activity of GABBR1 protein] (PMID 10683198)
- Trifluoperazine inhibits the reaction [2,6-di-tert-butyl-4-(3-hydroxy-2,2-dimethylpropyl)phenol promotes the reaction [gamma-Aminobutyric Acid binds to and results in increased activity of [GABBR1 protein binds to GABBR2 protein]]] (PMID 15627515)
- Trifluoroethanol inhibits the reaction [gamma-Aminobutyric Acid results in increased activity of GABBR1 protein] (PMID 10683198)
- 1-(3-chlorophenyl)piperazine affects the reaction [gamma-Aminobutyric Acid results in increased activity of [GABRA1 protein co-treated with GABBR2 protein co-treated with GABRG2 protein]] (PMID 21729720)
- 3,4-Methylenedioxyamphetamine affects the reaction [gamma-Aminobutyric Acid results in increased activity of [GABRA1 protein co-treated with GABBR2 protein co-treated with GABRG2 protein]] (PMID 21729720)
- Amphetamine promotes the reaction [gamma-Aminobutyric Acid results in increased activity of [GABRA1 protein co-treated with GABBR2 protein co-treated with GABRG2 protein]] (PMID 21729720)
- gamma-Aminobutyric Acid results in increased activity of [GABRA1 protein co-treated with GABBR2 protein co-treated with GABRG2 protein] (PMID 21729720)
- Methamphetamine inhibits the reaction [gamma-Aminobutyric Acid results in increased activity of [GABRA1 protein co-treated with GABBR2 protein co-treated with GABRG2 protein]] (PMID 21729720)
- methylone inhibits the reaction [gamma-Aminobutyric Acid results in increased activity of [GABRA1 protein co-treated with GABBR2 protein co-treated with GABRG2 protein]] (PMID 21729720)
- 1,1,1-trichloroethane promotes the reaction [gamma-Aminobutyric Acid results in increased activity of [GABRA1 protein binds to GABRB1 protein]] (PMID 10825391)
- 1-(2-methoxyphenyl)piperazine inhibits the reaction [gamma-Aminobutyric Acid results in increased activity of [GABRA1 protein binds to GABRB2 protein binds to GABRG2 protein]] (PMID 26344803)
- 1-(3-chlorophenyl)piperazine inhibits the reaction [gamma-Aminobutyric Acid results in increased activity of [GABRA1 protein binds to GABRB2 protein binds to GABRG2 protein]] (PMID 26344803)
- 1-(3-trifluoromethylphenyl)piperazine inhibits the reaction [gamma-Aminobutyric Acid results in increased activity of [GABRA1 protein binds to GABRB2 protein binds to GABRG2 protein]] (PMID 26344803)
- 1-(4-chlorophenyl)piperazine inhibits the reaction [gamma-Aminobutyric Acid results in increased activity of [GABRA1 protein binds to GABRB2 protein binds to GABRG2 protein]] (PMID 26344803)
- 1-(4-methoxyphenyl)piperazine inhibits the reaction [gamma-Aminobutyric Acid results in increased activity of [GABRA1 protein binds to GABRB2 protein binds to GABRG2 protein]] (PMID 26344803)
- 1-benzylpiperazine analog inhibits the reaction [gamma-Aminobutyric Acid results in increased activity of [GABRA1 protein binds to GABRB2 protein binds to GABRG2 protein]] (PMID 26344803)
- 1-benzylpiperazine inhibits the reaction [gamma-Aminobutyric Acid results in increased activity of [GABRA1 protein binds to GABRB2 protein binds to GABRG2 protein]] (PMID 26344803)
- 1-Butanol affects the reaction [gamma-Aminobutyric Acid binds to and results in increased activity of [GABRG2 protein binds to GABRA1 protein binds to GABRB2 protein]] (PMID 11137757)
- [2,2',3,5',6-pentachlorobiphenyl co-treated with gamma-Aminobutyric Acid] binds to and results in increased activity of [GABRA1 protein binds to GABRB2 protein binds to GABRG2 protein] (PMID 20819908)
- [2,4,2',4'-tetrachlorobiphenyl co-treated with gamma-Aminobutyric Acid] binds to and results in increased activity of [GABRA1 protein binds to GABRB2 protein binds to GABRG2 protein] (PMID 20819908)
- 2,4,2',4'-tetrachlorobiphenyl promotes the reaction [gamma-Aminobutyric Acid results in increased activity of [GABRA1 protein binds to GABRB2 protein binds to GABRG2 protein]] (PMID 20861069)
- [2,4,4'-trichlorobiphenyl co-treated with gamma-Aminobutyric Acid] binds to and results in increased activity of [GABRA1 protein binds to GABRB2 protein binds to GABRG2 protein] (PMID 20819908)
- [2,5,2',5'-tetrachlorobiphenyl co-treated with gamma-Aminobutyric Acid] binds to and results in increased activity of [GABRA1 protein binds to GABRB2 protein binds to GABRG2 protein] (PMID 20819908)
- [3,5-dibromo-2-(2,4-dibromophenoxy)phenol co-treated with 2,4,2',4'-tetrachlorobiphenyl] promotes the reaction [gamma-Aminobutyric Acid results in increased activity of [GABRA1 protein binds to GABRB2 protein binds to GABRG2 protein]] (PMID 20861069)
- 3,5-dibromo-2-(2,4-dibromophenoxy)phenol promotes the reaction [gamma-Aminobutyric Acid results in increased activity of [GABRA1 protein binds to GABRB2 protein binds to GABRG2 protein]] (PMID 20861069)
- 6-methoxyflavanone promotes the reaction [gamma-Aminobutyric Acid results in increased activity of [GABRA1 protein binds to GABRB2 protein binds to GABRG2 protein]] (PMID 24078264)
- 6-methoxyflavone promotes the reaction [gamma-Aminobutyric Acid results in increased activity of [GABRA1 protein binds to GABRB2 protein]] (PMID 24078264)
- 6-methoxyflavone promotes the reaction [gamma-Aminobutyric Acid results in increased activity of [GABRA1 protein binds to GABRB2 protein binds to GABRG2 protein]] (PMID 24078264)
- alpha-hexachlorocyclohexane promotes the reaction [gamma-Aminobutyric Acid results in increased activity of [GABRA1 protein binds to GABRB3 protein binds to GABRG2 protein]] (PMID 9316872)
- beta-thujone inhibits the reaction [gamma-Aminobutyric Acid results in increased activity of [GABRA1 protein binds to GABRB2 protein binds to GABRG2 protein]] (PMID 15588619)
- Bicuculline promotes the reaction [tetramethylenedisulfotetramine inhibits the reaction [gamma-Aminobutyric Acid results in increased activity of [GABRA1 protein binds to GABRB2 protein binds to GABRG2 protein alternative form]]] (PMID 29038840)
- Camphor promotes the reaction [gamma-Aminobutyric Acid results in increased activity of [GABRA1 protein binds to GABRB2 protein binds to GABRG2 protein]] (PMID 15588619)
- carvone promotes the reaction [gamma-Aminobutyric Acid results in increased activity of [GABRA1 protein binds to GABRB2 protein binds to GABRG2 protein]] (PMID 15588619)
- [delta-hexachlorocyclohexane co-treated with Lanthanum] promotes the reaction [gamma-Aminobutyric Acid results in increased activity of [GABRA1 protein binds to GABRB3 protein binds to GABRG2 protein]] (PMID 9316872)
- [delta-hexachlorocyclohexane co-treated with loreclezole] promotes the reaction [gamma-Aminobutyric Acid results in increased activity of [GABRA1 protein binds to GABRB3 protein binds to GABRG2 protein]] (PMID 9316872)
- delta-hexachlorocyclohexane inhibits the reaction [Picrotoxin inhibits the reaction [gamma-Aminobutyric Acid results in increased activity of [GABRA1 protein binds to GABRB3 protein binds to GABRG2 protein]]] (PMID 9316872)
- delta-hexachlorocyclohexane inhibits the reaction [Propofol promotes the reaction [gamma-Aminobutyric Acid results in increased activity of [GABRA1 protein binds to GABRB3 protein binds to GABRG2 protein]]] (PMID 9316872)
- delta-hexachlorocyclohexane promotes the reaction [gamma-Aminobutyric Acid results in increased activity of [GABRA1 protein binds to GABRB1 protein binds to GABRG2 protein alternative form]] (PMID 11156579)
- delta-hexachlorocyclohexane promotes the reaction [gamma-Aminobutyric Acid results in increased activity of [GABRA1 protein binds to GABRB3 protein binds to GABRG2 protein]] (PMID 9316872)
- Diazepam promotes the reaction [gamma-Aminobutyric Acid results in increased activity of [GABRA1 protein binds to GABRB2 protein binds to GABRG2 protein]] (PMID 26344803)
- Enflurane inhibits the reaction [Trichloroethylene promotes the reaction [gamma-Aminobutyric Acid results in increased activity of [GABRA1 protein binds to GABRB1 protein]]] (PMID 10825391)
- Etomidate promotes the reaction [gamma-Aminobutyric Acid results in increased activity of [GABRA1 binds to GABRB1 binds to GABRE]] (PMID 10049148)
- Etomidate promotes the reaction [gamma-Aminobutyric Acid results in increased activity of [GABRA1 binds to GABRB1 binds to GABRG2]] (PMID 10049148)
- fipronil promotes the reaction [tetramethylenedisulfotetramine inhibits the reaction [gamma-Aminobutyric Acid results in increased activity of [GABRA1 protein binds to GABRB2 protein binds to GABRG2 protein alternative form]]] (PMID 29038840)
- Flame Retardants promotes the reaction [gamma-Aminobutyric Acid results in increased activity of [GABRA1 protein binds to GABRB2 protein binds to GABRG2 protein]] (PMID 22547355)
- gabazine affects the reaction [tetrabromobisphenol A promotes the reaction [gamma-Aminobutyric Acid results in increased activity of [GABRA1 protein binds to GABRB2 protein binds to GABRG2 protein]]] (PMID 22547355)
- GABRA1 protein results in increased susceptibility to gamma-Aminobutyric Acid (PMID 15765150)
- gamma-Aminobutyric Acid affects the reaction [1-(4-ethynylphenyl)-4-propyl-2,6,7-trioxabicyclo(2.2.2)octane binds to [GABRA1 protein binds to GABRB2 protein binds to GABRG2 protein]] (PMID 14637376)
- gamma-Aminobutyric Acid binds to and results in increased activity of [GABRA1 protein binds to GABRB2 protein binds to GABRG2 protein] (PMID 11812690)
- gamma-Aminobutyric Acid binds to and results in increased activity of [GABRG2 protein binds to GABRA1 protein binds to GABRB2 protein] (PMID 11137757)
- gamma-Aminobutyric Acid promotes the reaction [1-(4-ethynylphenyl)-4-propyl-2,6,7-trioxabicyclo(2.2.2)octane binds to [GABRA1 protein binds to GABRB1 protein]] (PMID 21111751)
- gamma-Aminobutyric Acid promotes the reaction [1-(4-ethynylphenyl)-4-propyl-2,6,7-trioxabicyclo(2.2.2)octane binds to [GABRA1 protein binds to GABRB3 protein]] (PMID 21111751)
- gamma-Aminobutyric Acid results in increased activity of [GABRA1 protein binds to GABRB1 protein] (PMID 10825391)
- gamma-Aminobutyric Acid results in increased activity of [GABRA1 protein binds to GABRB1 protein binds to GABRG2 protein alternative form] (PMID 29038840)
- gamma-Aminobutyric Acid results in increased activity of [GABRA1 protein binds to GABRB2 protein] (PMID 24078264)
- gamma-Aminobutyric Acid results in increased activity of [GABRA1 protein binds to GABRB2 protein binds to GABRG2 protein] (PMID 20861069, 22547355, 24078264)
- gamma-Aminobutyric Acid results in increased activity of [GABRA1 protein binds to GABRB2 protein binds to GABRG2 protein alternative form] (PMID 29038840)
- gamma-Aminobutyric Acid results in increased activity of [GABRA1 protein binds to GABRB3 protein binds to GABRG2 protein] (PMID 9316872)
- gamma-Aminobutyric Acid results in increased activity of [GABRA1 protein binds to GABRB3 protein binds to GABRG2 protein alternative form] (PMID 29038840)
- Hexachlorocyclohexane inhibits the reaction [delta-hexachlorocyclohexane promotes the reaction [gamma-Aminobutyric Acid results in increased activity of [GABRA1 protein binds to GABRB3 protein binds to GABRG2 protein]]] (PMID 9316872)
- Hexachlorocyclohexane inhibits the reaction [gamma-Aminobutyric Acid results in increased activity of [GABRA1 protein binds to GABRB1 protein binds to GABRG2 protein alternative form]] (PMID 11156579)
- Hexachlorocyclohexane inhibits the reaction [gamma-Aminobutyric Acid results in increased activity of [GABRA1 protein binds to GABRB3 protein binds to GABRG2 protein]] (PMID 9316872)
- Hexachlorocyclohexane inhibits the reaction [Pentobarbital promotes the reaction [gamma-Aminobutyric Acid results in increased activity of [GABRA1 protein binds to GABRB3 protein binds to GABRG2 protein]]] (PMID 9316872)
- Hexachlorocyclohexane inhibits the reaction [Picrotoxin inhibits the reaction [gamma-Aminobutyric Acid results in increased activity of [GABRA1 protein binds to GABRB3 protein binds to GABRG2 protein]]] (PMID 9316872)
- isoborneol promotes the reaction [gamma-Aminobutyric Acid results in increased activity of [GABRA1 protein binds to GABRB2 protein binds to GABRG2 protein]] (PMID 15588619)
- Lanthanum promotes the reaction [gamma-Aminobutyric Acid results in increased activity of [GABRA1 protein binds to GABRB3 protein binds to GABRG2 protein]] (PMID 9316872)
- loreclezole promotes the reaction [gamma-Aminobutyric Acid results in increased activity of [GABRA1 protein binds to GABRB3 protein binds to GABRG2 protein]] (PMID 9316872)
- Menthol promotes the reaction [gamma-Aminobutyric Acid results in increased activity of [GABRA1 protein binds to GABRB2 protein binds to GABRG2 protein]] (PMID 15588619)
- menthone promotes the reaction [gamma-Aminobutyric Acid results in increased activity of [GABRA1 protein binds to GABRB2 protein binds to GABRG2 protein]] (PMID 15588619)
- Pentobarbital promotes the reaction [gamma-Aminobutyric Acid results in increased activity of [GABRA1 binds to GABRB1 binds to GABRE]] (PMID 10049148)
